trans-dodec-2-enoyl-CoA(4-) (Homo sapiens): relations recorded in HumanCyc
These relations were computed from reaction records, so a cited paper may support only one of the underlying steps.

trans-dodec-2-enoyl-CoA(4-) is produced from cis-dodec-3-enoyl-CoA(4-) [PMID 2303409, 10419495, 15351645].